Organism: Xanthobacter versatilis

Sub-pathway: protein N(6)-(lipoyl)lysine from octanoyl-[acyl-carrier-protein]
Step 2 of 2: Lipoyl synthase, gene lipA (Xaut_3897), UniProt A7IM78, EC 2.8.1.8
  [[Fe-S] cluster scaffold protein carrying a second [4Fe-4S](2+) cluster] + N(6)-octanoyl-L-lysyl-[protein] + 2 oxidized [2Fe-2S]-[ferredoxin] + 2 S-adenosyl-L-methionine + 4 H(+) = [[Fe-S] cluster scaffold protein] + N(6)-[(R)-dihydrolipoyl]-L-lysyl-[protein] + 4 Fe(3+) + 2 hydrogen sulfide + 2 5'-deoxyadenosine + 2 L-methionine + 2 reduced [2Fe-2S]-[ferredoxin] [RHEA:16585]
  Cofactors: [4Fe-4S] cluster
  Location: Cytoplasm
  Evidence for the pathway: by sequence model

Pathway: protein lipoylation via endogenous pathway (protein modification) in Xanthobacter versatilis.
